Pathway figure: Significance of long non-coding RNAs in the pathogenesis, diagnosis and treatment of inflammatory bowel disease
Paper: The significance of long non-coding RNAs in the pathogenesis, diagnosis and treatment of inflammatory bowel disease. Fei Jiang, et al. Precis Clin Med. 2023 Dec;6(4):pbad031. PMC10757071, F5
Text mining of the figure suggests these Homo sapiens genes: TLR4, TNFRSF1B, EZH2, LDHA, TGFB1

Caption: LncRNAs regulate epithelial cell proliferation and apoptosis. (A) LncRNAs regulate the expression of downstream target genes through sponge miRNA, and then activate the NF-κB pathway, promoting inflammation and apoptosis. (B) LncRNAs directly target mRNAs to regulate gene expression, activating the NF-κB pathway and promoting inflammation and apoptosis. (C) LncRNAs act as modular scaffolds for RNA binding proteins, coordinating their localization and specific binding to the target genes, inducing cell apoptosis and inflammation. (D) LncRNA NEAT1 regulates glucose metabolism via miR-410–3p/LDHA axis, influencing intestinal barrier homeostasis. (E) LncRNA LINC01272 promotes TGF-β1-induced epithelial-mesenchymal transition (EMT) by targeting miR-153–5p, leading to loss of epithelial cells and increase in tissue damage.
